Possible Homo sapiens genes, matched automatically to the figure's text: F2, POC1A, CFTR, FAS, TSC2, INSR, INS, RHEB, MTOR, ACD

Caption: KEGG AMPK signaling. The AMPK signaling pathway was predicted as the most enriched pathway from the KEGG pathways analysis provided by the DAVID tools. The key player genes are highlighted with red color.
Paper: Hepatic Transcriptomics Reveals that Lipogenesis Is a Key Signaling Pathway in Isocitrate Dehydrogenase 2 Deficient Mice. Jeong Hoon Pan, et al. Genes (Basel). 2019 Sep;10(9):728. PMC6770969, F6
Pathway figure: KEGG AMPK signaling
